Text mining of the figure suggests these Homo sapiens genes: CHUK, IKBKB, IKBKG, IKBKE, TBK1, NFKB1, RELA, RELB, REL, NFKB2, SLC25A3, REG1A, PTPRU, SRC, FGR, FYN, YES1, ABL1, MTTP, DSP-AS1, ABL2, PRKD1, PTK2, GPLD1, PLD1, PLD2, PLD3, PLD4, PLD5, PLD6, MAP3K14, MAP4K4, SETD2, HIF1A, VEGFA, VEGFB, VEGFC, VEGFD, PGF, GABPA, NFE2L2, HMOX1

Caption: ROS signaling pathway. Elevated ROS production is linked to DNA damage that can result in Keap1/Nrf2/HO-1 pathway of phase II detoxing enzymes and antioxidants
Paper: Computational Analysis and Experimental Data Exploring the Role of Hesperetin in Ameliorating ADHD and SIRT1/Nrf2/Keap1/OH-1 Signaling. Hatem I. Mokhtar, et al. Int J Mol Sci. 2024 Sep;25(17). PMC11395673, F1
Pathway figure: ROS signaling pathway
